Organism: Escherichia coli O157:H7 (strain EC4115 / EHEC)

Member: N-acetylmuramic acid 6-phosphate etherase, gene murQ (ECH74115_3658), UniProt B5YZX3, EC 4.2.1.126
  N-acetyl-D-muramate 6-phosphate + H2O = N-acetyl-D-glucosamine 6-phosphate + (R)-lactate [RHEA:26410]
  Function: Specifically catalyzes the cleavage of the D-lactyl ether substituent of MurNAc 6-phosphate, producing GlcNAc 6-phosphate and D-lactate. Together with AnmK, is also required for the utilization of anhydro-N-acetylmuramic acid (anhMurNAc) either imported from the medium or derived from its own cell wall murein, and thus plays a role in cell wall recycling.
  Evidence for the pathway: by sequence model
Regulator: HTH-type transcriptional regulator MurR, gene murR (ECH74115_3657), UniProt B5YZX2
  Function: Represses the expression of the murPQ operon involved in the uptake and degradation of N-acetylmuramic acid (MurNAc). Binds to two adjacent inverted repeats within the operator region. MurNAc 6-phosphate, the substrate of MurQ, is the specific inducer that weakens binding of MurR to the operator.

Pathway: N-acetylmuramate degradation (amino-sugar metabolism) in Escherichia coli O157:H7 (strain EC4115 / EHEC).
